Causal activity model. Organism: Saccharomyces cerevisiae S288C.

1. chromatin binding, enabled by RTT107 [direct assay: PMID 17978089]
   part of: regulation of DNA damage checkpoint [PMID 26490958]

2. activity of RTT107 [direct assay: PMID 38473708]
   occurs in: site of DNA damage [PMID 38473708]

3. activity of RAD9 [direct assay: PMID 38473708]
   occurs in: site of DNA damage [PMID 38473708]

Gene products: RAD9, RTT107

Model: RTT107 binds chromatin as part of a DNA damage response